Relations of Homo sapiens DPPA2 in Comparative Toxicogenomics Database, through Pathway Commons
This database curates links between chemicals and genes. Its gene-to-gene pairs are inferred by rule, often only because both genes are linked to the same chemical, so the cited papers may not show a direct effect.

DPPA2 has its expression controlled by NOG [PMID 27188386].
DPPA2 is affected by CGP 52608 [PMID 28238834]; belinostat [PMID 26272509, 27188386]; benzo[a]pyrene [PMID 27901495]; bisphenol A [PMID 31601247]; butanal [PMID 26079696]; dorsomorphin [PMID 27188386]; entinostat [PMID 26272509, 27188386]; fulvestrant [PMID 31601247]; methylmercury chloride [PMID 28001369]; nickel atom [PMID 14575637]; paracetamol [PMID 26690555]; silicon dioxide [PMID 25895662]; trichostatin A [PMID 14575637]; valproic acid [PMID 20201064, 21427059, 23179753, 23527032, 24383497, 24935251 and 2 more].
DPPA2 is in a complex with RORA.